# small acid-soluble spore protein F
KEGG ortholog K06423
Symbol: sspF

Functional classification
  KEGG Orthology (KO) > Not Included in Pathway or Brite > Unclassified: signaling and cellular processes > Cell growth

Genes in model organisms
  Bacillus subtilis subsp. subtilis 168: sspF

Cross-references
  COG: COG5854

References
  Stephens MA et al. A promoter whose utilization is temporally regulated during sporulation in Bacillus subtilis. J Mol Biol 176:333-48 (1984) PMID:6205155
